Pathway figure: Comparisons of Carbon metabolism and the Ethylene signaling pathway in Navid and Pishtaz cvs
Paper: Balancing act: transcriptomic, morphological, and biochemical insights into wheat endosperm development associated with bread quality. Shabnam Hasrak, et al. BMC Plant Biol. 2026;26(NA). PMC13032223, F6
Automatic matches of the figure's words to Homo sapiens gene names (unchecked): EBF1

Caption: Comparisons of Carbon metabolism and the Ethylene signaling pathway in Navid and Pishtaz cvs. A Schematic view of the significant expression of active genes involved in the Carbon metabolism pathway in Navid and Pishtaz cvs. B Schematic diagram of the result of the DEG encoding ETR1 in Pishtaz and Navid cvs. The basic idea of the cell components and the basic process of the Ethylene signaling pathway is taken from Gallie [49]
